A biochemical reaction

[Equation]
ATP + (R)-Pantoate + beta-Alanine <=> ADP + Orthophosphate + Pantothenate

[Compounds]
ATP (C00002, C10H16N5O13P3)
ADP (C00008, C10H15N5O10P2)
Orthophosphate (C00009, H3PO4)
beta-Alanine (C00099, C3H7NO2)
(R)-Pantoate (C00522, C6H12O4)
Pantothenate (C00864, C9H17NO5)

[Substrate-product pairs]
ATP / ADP (RC00002)
beta-Alanine / Pantothenate (RC00096)
(R)-Pantoate / Pantothenate (RC00141)

Name of this reaction: (R)-pantoate:beta-alanine ligase (ADP-forming)
KEGG reaction R10821

[Enzymes]
pantoate---beta-alanine ligase (ADP-forming) (EC 6.3.2.44)

[Cross-references]
RHEA: 27593
